alpha-amino acid:NADP+ oxidoreductase (deaminating)
KEGG reaction R00146

Equation
alpha-Amino acid + H2O + NADP+ <=> 2-Oxo acid + Ammonia + NADPH + H+

Compounds
H2O (C00001, H2O)
NADPH (C00005, C21H30N7O17P3)
NADP+ (C00006, C21H29N7O17P3)
Ammonia (C00014, NH3)
H+ (C00080, H)
2-Oxo acid (C00161, C2HO3R)
alpha-Amino acid (C05167, C2H4NO2R)

Substrate-product pairs
NADPH / NADP+ (RC00001)
2-Oxo acid / alpha-Amino acid (RC00025)

Enzymes
alanine dehydrogenase (EC 1.4.1.1)
glycine dehydrogenase (EC 1.4.1.10)
2,4-diaminopentanoate dehydrogenase (EC 1.4.1.12)
lysine dehydrogenase (EC 1.4.1.15)
tryptophan dehydrogenase (EC 1.4.1.19)
glutamate dehydrogenase (NAD+) (EC 1.4.1.2)
phenylalanine dehydrogenase (EC 1.4.1.20)
glutamate dehydrogenase [NAD(P)+] (EC 1.4.1.3)
glutamate dehydrogenase (NADP+) (EC 1.4.1.4)
L-amino-acid dehydrogenase (EC 1.4.1.5)
serine 2-dehydrogenase (EC 1.4.1.7)
valine dehydrogenase (NADP+) (EC 1.4.1.8)
leucine dehydrogenase (EC 1.4.1.9)

Comment
general reaction, NADH(see R00145)
